MNXR187454: glutathionylspermidine synthase

Reaction: spermidine (MNXM124) + ATP (MNXM3) + glutathione (MNXM490899) = ADP (MNXM40333) + phosphate (MNXM9)
Not balanced or not checked.
EC numbers: 6.3.1.8 (glutathionylspermidine synthase)

The same reaction in each source database:
- ModelSEED rxn47459: ATP + GSH + Spermidine = ADP + Phosphate + H+
